# (GalA)1 (GlcA)1 (LRha)1
KEGG glycan G10177

Properties:
- Mass: 516.4
- Composition: (GalA)1 (GlcA)1 (LRha)1

Cross-references:
- CCSD
- GlyTouCan: G33034ZZ
- JCGGDB: JCGG-STR015230
